Organism: Xanthomonas citri (Xanthomonas campestris pv. citri)

Member: Glucose-6-phosphate isomerase, gene pgi, UniProt P0A0T1, EC 5.3.1.9
  alpha-D-glucose 6-phosphate = beta-D-fructose 6-phosphate [RHEA:11816]
  Location: Cytoplasm
  Evidence for the pathway: by sequence model

Pathway: gluconeogenesis (carbohydrate biosynthesis) in Xanthomonas citri (Xanthomonas campestris pv. citri).
